Add2: innate immunity interactions
Curated in InnateDB. Organism: Mus musculus.

Add2 interacts with Irf8 (physical association; Add2 dna). chromatin immunoprecipitation array, macrophage, ascites, PMID 21731497